Relations of Homo sapiens ANKRD33 in Comparative Toxicogenomics Database, through Pathway Commons

ANKRD33 is affected by 4,4'-sulfonyldiphenol [PMID 33476716]; N(alpha)-methyl-L-tryptophan [PMID 31054353]; Resveratrol [PMID 23557933]; benzo[a]pyrene [PMID 27901495]; cyclosporin A [PMID 27989131]; temozolomide [PMID 31758290]; triclosan [PMID 30510588]; valproic acid [PMID 29154799].